trichostatin A
Xenopus laevis, Comparative Toxicogenomics Database, MeSH C012589

Trichostatin A results in increased expression of mRNA:
- ABCD3, ABHD6, ABTB1, ACAA2, ACAT2, ACOD1LB.L, ADRB1, AHCYL1, AIDA.L, ALDH1A2, ALDOC, ALKBH4, AMT, APOO, ARHGEF2, ARL6, ARRDC2, ASAP2, ATF5.2.S, ATG4D, ATP6V0D1, ATP6V1A, ATP6V1B2, B2M, BABAM1, BABAM2, BAHCC1, BHLHE40, BIRC5L.S, BLOC1S6, BLZF1, BORA, BSDC1, BTG5.2.S, C2CD2L, CALM2, CAMKMT, CAPRIN2, CBFB, CCDC18, CCDC32.L, CCDC77, CCDC93, CD81.L, CDC42SE2, CDK5R2, CDO1, CDX1, CEBPG, CERS5.L, CETN3, CHMP1B, CHP1, CHPF, CHRNA5, CIDEA, CINP, CIPC, CLDN6.L, CML, COASY, COMMD10, CRTC3, CRX, CRX.S, CRY2, CYP4V2, DBI.S, DCP1A, DEPDC7, DEPDC7.S, DER, DGAT2, DHPS, DND1, DNTTIP1, DSCC1, DUSP18, DYNC1LI1, EDEM1, EEF1A1O.L, EEF1A2, EGR1, ELAPOR2, EML4, ENDOUL.L, EOGT, EPS8, EPS8L3, ESYT2.S, ETHE1, FAM161A, FAM177A1, FBXW9, FKBP11, FKBP4, GADD45A, GADD45G, GALNT7, GATA2, GBX2.2.L, GBX2.S, GK5, GNAO1.S, GNPDA1, GOLGA2, GPX1, GRN, GSC, GTPBP2, GTSF1, GUK1, GYG1, H1-0.L, H1-10.S, H2AJ.L, H3C14.L, H3C8.S, HARBI1, HAS-RS.S, HES7.L, HESX1, HIGD1C, HIGD2A, HMBS, HS3ST1, HSD17B10, HSD17B12, IFT80, INCENP.S, INPP1, INPP5K, IRF1, ITPR1, JUN, JUNB, JUND, KATNA1, KCTD5, KEAP1, KIF3B, KIRREL2, KLF10, KLF11, KLF17, KLF4, KLHL24, KPNA7, KRTCAP3, LBH (PMID 15901671)
- LDLRAP1, LDLRAP1.S, LMBRD2, LNPK.L, LRRC58, LSM14B, MAPK11, MAPRE3, MCOLN1, MESPA.S, MFSD14A.L, MICALL2, MIER2, MKNK1, MKS1, MOSPD2, MPI, MRPL53, NABP2, NDRG2, NEK4, NFE2L1, NMRAL1, NOT2, NR1D1, NR1I2, NSMCE4A, NUDT17, NUDT22, NUP88.S, NUPR1.L, OAT, ODF2L, OLFM4, PADI2, PAFAH1B2, PAK1, PDK1, PDK4, PER1, PGM1, PHOSPHO2, PITPNB.2.L, PLD3, PLIN3, PLPBP.L, POC5, POU2F1, POU5F3.L, PPARA, PPID, PPP1R3C, PRADC1, PRDM4, PRDX2, PRKACB, PRKCI, PRPF31, PTAR1.S, PTPN2, PXMP2, QNG1, QSOX1, RAB24, RABGAP1L, RAD51D, RALB, RAP2A, RASL10B, RCBTB1, RFX2, RIC8A, RND1, RPAIN, RPAIN.L, RPS10, RPS6KA1, RPS6KA6, RRM2.L, RTN1.L, SAT1, SAV1, SEC14L5, SESN2, SFXN2, SGK1, SHROOM1, SIGMAR1, SLC1A5, SLC22A5, SLC25A32, SLC25A46.S, SLC2A1, SLC7A3, SMAD9, SMARCAL1, SMOX, SNN.S, SNX30, SOX17, SOX17B.S, SP5L, SPICE1, SPSB1, STAU2, STAU2.S, STK11, STRBP, STXBP3, SUOX, TBC1D24.L, TBC1D31, TBXAS1, TBXT.S, TDRD6, TDRD7, TIPIN, TLL1, TMEM120B, TMEM184B, TMEM254.S, TMEM41B, TMEM45B, TMEM62, TOR2A, TP53BP2, TPCN2, TPD52, TPI1, TRIM36, TRIP4, TSEN54, TULP3, TXNIP, UBXN6, UGDH, UPP2, VEGT.L, VENTX1.L, VENTX2.2.L, VENTX2.L, VENTX2.S, VENTX3.2.S, VPS29, XENF.L, XEPSIN.L, XPR1, ZFP36, ZIC3, ZMIZ2 (PMID 15901671)
- ZNF451, ZSWIM4 (PMID 15901671)

Trichostatin A results in decreased expression of mRNA:
- ACTA2, ACTR5, ADHFE1, AGR3, AIFM3, AK1.L, AK1.S, AKR1A1, ANGPTL2, ANK1, ANKRD2.L, ANO1, ANP32B, ANXA1, ANXA6, AP1G2, APOOL, ARF5, ARG1, ARHGAP45, ASCL1, ASS1, ASTL3A, ATP1A3, BARD1, BAZ1B, BIN1, BNIPL, BRI3BP, CA12, CAMK2B, CAPN8.3.L, CAPN9, CASQ1, CAT2, CAV1, CAV2, CAV3, CAVIN1.L, CAVIN2.S, CAVIN4.S, CBX1, CCN2.L, CD44, CDC5L, CDCA7, CDH20, CEP95, CFL2, CHRNA1, CHRNA1.2.L, CHRND, CKB, CKMT1B.L, CLDN1, CNFN.S, CNMD.L, COBL, COL1A1, COL1A2, COL2A1, COL2A1B, COL3A1, COL6A1, CPLX1, CPNE1, CRISP2, CSF3R, CWC22, CYBB, CYFIP2, DARMIN.L, DDX3X, DHX33, DPYSL4, DSP, DUT, EDNRA, EEF1B2, EGFL6, ELAVL3, ELAVL4, EMILIN1, ENO3, ENTPD1, EPC2, EPX, FAH, FETUB, FKBP7, FLNC, FOXD1, FOXN4, FUT6, GAP43, GAP43.L, GATA4, GJA3, GJC1, GNAL, GNB3, GNL3L, GPM6B, GTF2IRD1, HACD1, HAL, HAND1, HBA4, HEY1, HHATL, HHIP, HNF4A, HOMER3, HOXA2, HOXD10, HSP47, HSPB8, HSPBP1, HTR3A, IGF3, INHBB, KCNA4, KCNE5.L, KDM3A, KMT5B, KMT5B.L, KNG1, KRT12, KRT16, KRT19, LAPTM4A.S, LDB3, LDHA, LGALS4, LIMCH1, LMO2, LOXL1, MAB21L2, MAL, MAL2, MATN2, MCM2, MCM4.S, MCM5.S, MCM7.S, MCUR1, MFAP2, MLST8, MMP11, MPO (PMID 15901671)
- MPO.S, MSANTD4, MTUS1, MUC2, MUSTN1, MYBPC3, MYCN.L, MYH4, MYOZ2, NAT16, NCALD, NCL, NDRG1.L, NDRG4.L, NDUFAF7, NEFF1.S, NOS1, NR2F1, NR2F2, NR5A2, NR5A2.L, NUP210, OCM4.3.L, OTOG, PABPC1.S, PALMD, PAX2, PDCL3, PDE9A, PDGFA, PDGFRA, PDLIM3, PDLIM5, PFKP, PGAM2, PHKG1, PMP22, POLB, PPARA, PRKAG3, PRPH, PRSS27, PTAFR, PTCH2, PTGS1, PURB, RAB27A, RBM28, RBM5, RNPEP, S100A10, SALL2, SCIN, SDC2.S, SEMA3A, SERPINC1, SERPIND1, SERPINE1, SERPINF1, SF3B1, SHH, SIX6, SLC15A2, SLC18A1, SLC1A3, SLC2A4, SLC37A4, SLC6A13, SLC7A7, SLIT1, SLURP1L.S, SMO, SMYD2, SNCG, SPARC, SPIN1, SPR, ST7, STAU1, STMN2, SYPL2, TDG, TDRD5, TEX10, TFAP2B, TGFB1, TGFB1I1, TGFBI, TGM2, THBS3, THBS4, TIPIN.L, TM6SF1, TMEM163, TMEM38A, TMOD4, TNC, TNNC1, TNNI1.2.L, TNNI2, TOP2A, TPM1, TRIM72, TRIP11, TRMT13, TSPAN18, TUBB, TUBB6, UBA1.L, UBE2D4, UBTF.L, UFSP2, UHRF1, USP5.S, VAMP2.S, VANGL2.L, VCL, VSX1, WEE1.S, WNT11, XB5922676.S, ZBTB2, ZBTB33, ZMYND8, ZNF238.2.L, ZNF462 (PMID 15901671)
